# Fas
Organism: Mus musculus
Protein name: Tumor necrosis factor receptor superfamily member 6

Ligands in cell-cell communication lists:
Fasl: listed by Baccin 2020, CellChatDB v2, CellTalkDB, ConnectomeDB2025, LIANA mouse consensus, NicheNet v1, Skelly 2018; FASLG signalling; secreted signaling; KEGG: mmu04060; inferred from the human pair; Cytokine; secreted ligand; curators' verdict: correct; PMID 7509364, 12887920, 9126929, 9228058
Tnfsf13 (Tumor necrosis factor ligand superfamily member 13): listed by Baccin 2020, ConnectomeDB2025, LIANA mouse consensus, NicheNet v1, Skelly 2018; inferred from the human pair; predicted; Cytokine; both ligand; curators' verdict: not expressed; PMID 10706119
Calm1 (Calmodulin-1): listed by CellTalkDB, NicheNet v1, OmniPath ligrecextra; predicted; PMID 30003689, 14594800, 23760276, 17145710
Tnf (Tumor necrosis factor): listed by LIANA mouse consensus, NicheNet v1, OmniPath ligrecextra; predicted; PMID 32103204
Fadd (FAS-associated death domain protein): listed by CellTalkDB, LIANA mouse consensus; PMID 15173180, 10894161, 17942717
Aimp1 (Aminoacyl tRNA synthase complex-interacting multifunctional protein 1): listed by NicheNet v1; predicted
Anxa1 (Annexin A1): listed by NicheNet v1; predicted
Arf1 (ADP-ribosylation factor 1): listed by NicheNet v1; predicted
Calr (Calreticulin): listed by NicheNet v1; predicted
Dsg2 (Desmoglein-2): listed by NicheNet v1; predicted
Faslg (Tumor necrosis factor ligand superfamily member 6): listed by OmniPath ligrecextra; stimulation; PMID 12753742, 9228058, 9126929, 14965271, 17145710, 25241761, 1375228, 15725726, 21803845, 12887920, 24025841, 15659383, 8521815, 7505205, 11239407, 1713127, 9039262
Fat1: listed by NicheNet v1; predicted
Gstp2 (Glutathione S-transferase P 2): listed by NicheNet v1; predicted
Hdgf (Hepatoma-derived growth factor): listed by NicheNet v1; predicted
Hmgb1 (High mobility group protein B1): listed by NicheNet v1; predicted
Hmgb2 (High mobility group protein B2): listed by NicheNet v1; predicted
Lama1 (Laminin subunit alpha-1): listed by NicheNet v1; predicted
Lamb1 (Laminin subunit beta-1): listed by NicheNet v1; predicted
Lgals3 (Galectin-3): listed by NicheNet v1; predicted
Q5F2A4: listed by OmniPath ligrecextra; PMID 10706119
Tnfsf14 (Tumor necrosis factor ligand superfamily member 14): listed by CellTalkDB; PMID 12384428
Uts2 (Urotensin-2): listed by NicheNet v1; predicted
Vcam1 (Vascular cell adhesion protein 1): listed by NicheNet v1; predicted